Candidate Homo sapiens genes, from OCR of the figure and alias matching: MYD88, TRAF6, GSK3B

Caption: Schematic summary indicating the mechanism by which Cdt, specifically CdtB, affects the PI-3K signaling pathway and the production of pro-inflammatory cytokines. The effects of CdtB on PI-3K signaling is shown in red. Exposure to the toxin results in degradation of PIP3 and reduced phosphorylation of both GSK3β and Akt and a increase in kinase activity of the former. GSK3β influences pro-inflammatory cytokine expression by modifying NF-κβ activation by influencing p65 subunit association with the common co-activator, CBP. The blue and green bars indicate the ability of GSK3β (blue) and NF-κβ (green) inhibitors to block the pro-inflammatory effects of Cdt.
Paper: Blockade of the PI-3K signaling pathway by the Aggregatibacter actinomycetemcomitans cytolethal distending toxin induces macrophages to synthesize and secrete pro-inflammatory cytokines. Bruce J. Shenker, et al. Cell Microbiol. ;16(9):1391-1404. PMC4146646, F11
Pathway figure: Schematic summary indicating the mechanism by which Cdt, specifically CdtB, affects the PI-3K signaling pathway and the production of pro-inflammatory cytokines
